MNXR145254: 3 (Or 17)Alpha-Hydroxysteroid Dehydrogenase

Reaction: NADH (MNXM10) + H(+) (MNXM1) + 5alpha-androstan-3,17-dione (MNXM730559) = androsterone (MNXM730462) + NAD(+) (MNXM8)
Mass and charge balanced.
Compounds:
- NADH (MNXM10; chebi:57945), C21H27N7O14P2, charge -2, SMILES NC(=O)C1=CN([C@@H]2O[C@H](COP(=O)([O-])OP(=O)([O-])OC[C@H]3O[C@@H](N4C=NC5=C4N=CN=C5N)[C@H](O)[C@@H]3O)[C@@H](O)[C@H]2O)C=CC1
- H(+) (MNXM1; mnx:PROTON), H, charge 1, SMILES [H+]
- 5alpha-androstan-3,17-dione (MNXM730559; chebi:15994), C19H28O2, charge 0, SMILES C[C@]12CCC(=O)C[C@@H]1CC[C@@H]1[C@@H]2CC[C@]2(C)C(=O)CC[C@@H]12
- androsterone (MNXM730462; chebi:16032), C19H30O2, charge 0, SMILES C[C@]12CC[C@@H](O)C[C@@H]1CC[C@@H]1[C@@H]2CC[C@]2(C)C(=O)CC[C@@H]12
- NAD(+) (MNXM8; chebi:57540), C21H26N7O14P2, charge -1, SMILES NC(=O)C1=CC=C[N+]([C@@H]2O[C@H](COP(=O)([O-])OP(=O)([O-])OC[C@H]3O[C@@H](N4C=NC5=C4N=CN=C5N)[C@H](O)[C@@H]3O)[C@@H](O)[C@H]2O)=C1
EC numbers: 1.1.1; 1.1.1.105 (all-trans-retinol dehydrogenase (NAD(+))); 1.1.1.184 (carbonyl reductase (NADPH)); 1.1.1.209 (3(or 17)alpha-hydroxysteroid dehydrogenase); 1.1.1.210 (3beta-(or 20alpha)-hydroxysteroid dehydrogenase); 1.1.1.213 (3alpha-hydroxysteroid dehydrogenase (Re-specific)); 1.1.1.239 (3alpha-(17beta)-hydroxysteroid dehydrogenase (NAD(+))); 1.1.1.357 (3alpha-hydroxysteroid 3-dehydrogenase); 1.1.1.50 (3alpha-hydroxysteroid 3-dehydrogenase (Si-specific)); 1.1.1.51 (3(or 17)beta-hydroxysteroid dehydrogenase)

The same reaction in each source database:
- BiGG HMR_2016 (3 (Or 17)Alpha-Hydroxysteroid Dehydrogenase): Nicotinamide adenine dinucleotide + Andrstrn c = H+ + Nicotinamide adenine dinucleotide - reduced + 5alpha-androstane-3,17-dione
- BiGG HSD3A1r (3 alpha-hydroxysteroid dehydrogenase (type 3)): Nicotinamide adenine dinucleotide + Andrstrn c = H+ + Nicotinamide adenine dinucleotide - reduced + 5alpha-androstane-3,17-dione
- KEGG R02476 (androsterone:NAD+ oxidoreductase): Androsterone + NAD+ <=> 5alpha-Androstane-3,17-dione + NADH + H+
- Rhea 20381: androsterone + NAD(+) = 5alpha-androstan-3,17-dione + NADH + H(+)
- SABIO-RK 2408: NAD+ + 5alpha-Androstane-3alpha-ol-17-one = NADH + H+ + 5alpha-Androstane-3,17-dione
- ModelSEED rxn01793 (Androsterone:NAD+ oxidoreductase; 3(17)alpha-hydroxysteroid dehydrogenase; 3(or 17)alpha-hydroxysteroid dehydrogenase; 3(or 17)alpha-hydroxysteroid:NAD(P)+ oxidoreductase; 3alpha-Hydroxysteroid:NAD+ oxidoreductase (A-specific); R02476): NAD + Androsterone = NADH + H+ + Androstanedione
- VMH HMR_2016: h + Nicotinamide adenine dinucleotide - reduced + 5alpha-androstane-3,17-dione => Nicotinamide adenine dinucleotide + androsterone
- VMH HSD3A1r: h + Nicotinamide adenine dinucleotide - reduced + 5alpha-androstane-3,17-dione => androsterone + Nicotinamide adenine dinucleotide
